# YrdX regulon

Organism: Polaromonas naphthalenivorans CJ2
Source: RegPrecise 3
Regulator type: Transcription factor
Size: 6 genes in 1 operons
Method: comparative genomics reconstruction; positions are relative to the first gene's start codon

Regulated operons:
- PF02635-COG388-COG2516-COG3153-COG2144-COG438 (RfaG). Sites: CTTGATTG-(5)-CTTGATTG at -324 (score 6.6); ATTGCATG-(5)-ATTGCATT at -320 (score 5.1); GTTTATCG-(5)-ATTGATTG at -224 (score 6.1); ATTGATTG-(3)-CTTGATTG at -105 (score 6.6). Genes: PF02635 (Pnap_2105): probable GTP cyclohydrolase II/ATPase/Sulphur relay, DsrE/F-like protein; COG388 (Pnap_2104): Nitrilase/cyanide hydratase and apolipoprotein N-acyltransferase (EC 3.5.5.7); COG2516 (Pnap_2103): Biotin synthase-related radical SAM domain protein; COG3153 (Pnap_2102): GCN5-related N-acetyltransferase; COG2144 (Pnap_2101): AIR synthase related protein/Selenophosphate synthetase-related; COG438 (RfaG) (Pnap_2100): Glycosyltransferase.

Regulator family: GntR/MocR
Regulator locus tag: Pnap_2106
Regulog: YrdX - Comamonadaceae
